Morphinone
KEGG compound C01735

[Properties]
- Formula: C17H17NO3
- Exact mass: 283.1208
- Mol weight: 283.32

[Reactions]
- Morphine + NAD+ <=> Morphinone + NADH + H+ (R03591, EC 1.1.1.218)
- Morphine + NADP+ <=> Morphinone + NADPH + H+ (R03592, EC 1.1.1.218, 1.1.1.247)
- Oripavine + 2-Oxoglutarate + Oxygen <=> Morphinone + Formaldehyde + Succinate + CO2 (R03698, EC 1.14.11.31)

[Pathways]
- Isoquinoline alkaloid biosynthesis (map00950)
- Metabolic pathways (map01100)
- Biosynthesis of secondary metabolites (map01110)

[Modules]
- Morphine biosynthesis, (S)-reticuline => morphine (M00944)

[Classification]
- Phytochemical compounds > Alkaloids > Alkaloids derived from tyrosine > Isoquinoline alkaloids

[Cross-references]
- CAS: 467-02-7
- PubChem: 4870
- NIKKAJI: J2.323J
